# Beta-hexosaminidase subunit A1 (gene HEXA1, UniProt P13723, HMDBP13972); also called Beta-N-acetylhexosaminidase subunit A1, N-acetyl-beta-glucosaminidase subunit A1

Organism: Dictyostelium discoideum
EC: 3.2.1.52
Specific function: Responsible for the degradation of GM2 gangliosides, and a variety of other molecules containing terminal N-acetyl hexosamines. This enzyme plays a role during the slug stage of development in the maintenance of pseudoplasmodia of normal size.
Domains: Glyco_hydro_20 (PF00728), Glycohydro_20b2 (PF14845)

## Pathways
Amino sugar and nucleotide sugar metabolism (map00520); Glycosaminoglycan degradation (map00531); Glycosphingolipid biosynthesis - ganglio series (map00604); Glycosphingolipid biosynthesis - globo and isoglobo series (map00603); Other glycan degradation (map00511); Various types of N-glycan biosynthesis (map00513)

## Gene Ontology
Biological process: carbohydrate metabolic process
Cellular component: lysosome
Molecular function: beta-N-acetylhexosaminidase activity; N-acetyl-beta-D-galactosaminidase activity

## References
PMID 2972716, PMID 15875012, PMID 640375